# Kidney Function - Collecting Duct (SMP0121011, PW122278)

Organism: Homo sapiens
Category: Metabolite Pathway / Physiological

## Description
The collecting duct of the nephron is the last segment of the functioning nephron and is connected to minor calyces and the ensuing renal pelvis of the kidney where urine continues before it is stored in the bladder. The collecting duct is mainly responsible for the excretion and reabsorption of water and ions. It is composed of two important cell types: intercalated cells that are responsible for maintaining acid-base homeostasis, and principal cells that help maintain the body's water and salt balance. When renin is released from the kidneys, it causes the activation of angiotensin I in the blood circulation which is cleaved to become angiotensin II. Angiotensin II stimulates the release of aldosterone from the adrenal cortex and release of vasopressin from the posterior pituitary gland. When in the circulation, vasopressin eventually binds to receptors on epithelial cells in the collecting ducts. This causes vesicles that contain aquaporins to fuse with the plasma membrane. Aquaporins are proteins that act as water channels once they have bound to the plasma membrane. As a result, the permeability of the collecting duct changes to allow for water reabsorption back into the blood circulation. In addition, sodium and potassium are also reabsorbed back into the systemic circulation at the collecting duct via potassium and sodium channels. However, aldosterone is a major regulator of the reabsorption of these ions as well, as it changes the permeability of the collective duct to these ions. As a result, a high concentration of sodium and potassium in the blood vessels occurs. Some urea and other ions may be reabsorbed as well. The reabsorption of ions and water increases blood fluid volume and blood pressure.

## Proteins
Sodium/potassium-transporting ATPase subunit alpha-3 (ATP1A3, P13637); V-type proton ATPase subunit B, kidney isoform (ATP6V1B1, P15313); ATPase, (Na+)/K+ transporting, beta 4 polypeptide (B7ZKV8); Band 3 anion transport protein (SLC4A1, P02730); Sodium/potassium-transporting ATPase subunit gamma (FXYD2, P54710); Sodium/potassium-transporting ATPase subunit beta-3 (ATP1B3, P54709); Amiloride-sensitive sodium channel subunit delta (SCNN1D, P51172); Sodium/potassium-transporting ATPase subunit beta-1 (ATP1B1, P05026); Aquaporin-3 (AQP3, Q92482); Amiloride-sensitive sodium channel subunit beta (SCNN1B, P51168); Sodium/potassium-transporting ATPase subunit beta-2 (ATP1B2, P14415); Aquaporin-2 (AQP2, P41181); Urea transporter 2 (SLC14A2, Q15849); Sodium/potassium-transporting ATPase subunit alpha-4 (ATP1A4, Q13733); Renin (REN, P00797); Sodium/potassium-transporting ATPase subunit alpha-1 (ATP1A1, P05023); Amiloride-sensitive sodium channel subunit alpha (SCNN1A, P37088); Amiloride-sensitive sodium channel subunit gamma (SCNN1G, P51170); Carbonic anhydrase 1 (CA1, P00915); Sodium/potassium-transporting ATPase subunit alpha-2 (ATP1A2, P50993)

## Metabolites
Aldosterone; Angiotensin I; Angiotensin II; Carbon dioxide; Hydrogen Ion; Hydrogen carbonate; Potassium; Sodium; Urea; Vasopressin; Water

## Reactions
1. Transport: Water [Extracellular Space] => Water [Cytosol]; transporter: Aquaporin-2 (AQP2)
2. Transport: 3 Sodium [Cytosol] + 2 Potassium [Extracellular Space] => 3 Sodium [Extracellular Space] + 2 Potassium [Cytosol]; transporter: Sodium/potassium ATPase (ATP1B2, ATP1A1, ATP1B1, FXYD2, ATP1A4, ATP1A2, ATP1B3, ATP1A3)
3. Transport: Water [Cytosol] => Water [Extracellular Space]; transporter: Aquaporin-3 (AQP3)
4. Transport: Sodium [Extracellular Space] => Sodium [Cytosol]; transporter: Epithelial Sodium Channel (SCNN1G, SCNN1D, SCNN1B, SCNN1A)
5. Transport: Hydrogen Ion [Cytosol] => Hydrogen Ion [Extracellular Space]; transporter: V-type proton ATPase subunit B, kidney isoform (ATP6V1B1)
6. Transport: Urea [Cytosol] => Urea [Extracellular Space]; transporter: Urea transporter 2 (SLC14A2)
7. Transport: Urea [Extracellular Space] => Urea [Cytosol]; transporter: Urea transporter 2 (SLC14A2)
8. Carbon dioxide + Water => Hydrogen Ion + Hydrogen carbonate; catalyst: Carbonic anhydrase 1 (CA1); EC 4.2.1.1; in Cytosol
9. Transport: Hydrogen carbonate [Cytosol] => Hydrogen carbonate [Extracellular Space]; transporter: Band 3 anion transport protein (SLC4A1)

## Regulation
Angiotensin II activates (+) Aldosterone
Angiotensin II activates (+) Vasopressin
Renin (REN) activates (+) Angiotensin I
Angiotensin I activates (+) Angiotensin II

## References
PMID 24944035, PMID 7532304, PMID 24875192, PMID 8390478, PMID 8278374, PMID 8023962, PMID 9654208, PMID 7490094, PMID 7762608, PMID 9813171, PMID 7499195, PMID 16423824, PMID 19520916, PMID 12107247, PMID 8647271, PMID 11502588